Pathway figure: Progress in Regenerative Medicine: Exploring Autologous Platelet Concentrates and Their Clinical Applications
Paper: Progress in Regenerative Medicine: Exploring Autologous Platelet Concentrates and Their Clinical Applications. Laura Giannotti, et al. Genes (Basel). 2023 Sep;14(9):1669. PMC10530962, F3

Caption: Schematic representation of the BMP signaling pathway. BMPs undergo several processing and post-transcriptional modifications prior to forming homodimers composed of two identical subunits. The homodimers then bind to heterodimeric type I and type II serine/threonine kinase receptors. The formation of this complex results in the activation of receptor-activated Smads (RA-Smads, Smad1/Smad5/Smad8), which then recruit the co-factor Smad4 and translocate into the nucleus. However, the activation of RA-Smads, the recruitment of Smad4, and the subsequent nuclear translocation can be inhibited by the presence of Smad6 and Smad7.
